A drug group

Name of this drug group: Metomidate
KEGG drug group DG01821

[Members]
- D08210  Metomidate (INN)
- D08211  Metomidate hydrochloride
